# Rex regulon

Organism: Bacillus cereus ATCC 14579
Source: RegPrecise 3
Regulator type: Transcription factor
Regulation mode: repressor
Size: 9 genes in 5 operons
Method: comparative genomics reconstruction; positions are relative to the first gene's start codon

Regulated operons:
- yndG-yndH-yndJ. Site: TTTGTGAAAAATGTAGCAAA at -71 (score 5). Genes: yndG (BC1749): Hypothetical protein; yndH (BC1750): Hypothetical protein; yndJ (BC1751): Putative integral inner membrane protein.
- yjlC-ndh. Site: TTTGTGAAACTTTGTATAAA at -82 (score 4.8). Genes: yjlC (BC5060): Hypothetical protein; ndh (BC5061): NADH dehydrogenase (EC 1.6.99.3).
- pflB-pflA. Site: TTTGCTCAACATTTCACAAA at -129 (score 5.5). Genes: pflB (BC0491): Pyruvate formate-lyase (EC 2.3.1.54); pflA (BC0492): Pyruvate formate-lyase activating enzyme (EC 1.97.1.4).
- adhB. Site: ATTGTTCATAATTTCACAAA at -163 (score 5.8). Genes: adhB (BC2220): Alcohol dehydrogenase (EC 1.1.1.1), Zn-dependent.
- BC1308. Site: TTTGTGAAACATTGCACAAA at -103 (score 6.1). Genes: BC1308: Formate/nitrite family of transporters.

Biological process: Energy metabolism
Effector: NADH
Regulator family: Rex
Regulator locus tag: BC0291
Regulog: Rex - Bacillales
